4-hydroxy-2-oxo-heptandioate succinate-semialdehyde-lyase (pyruvate-forming)
KEGG reaction R01645

Equation
4-Hydroxy-2-oxo-heptanedioate <=> Succinate semialdehyde + Pyruvate

Compounds
* Pyruvate (C00022, C3H4O3)
* Succinate semialdehyde (C00232, C4H6O3)
* 4-Hydroxy-2-oxo-heptanedioate (C05601, C7H10O6)

Substrate-product pairs
* Pyruvate / 4-Hydroxy-2-oxo-heptanedioate (RC00307)
* Succinate semialdehyde / 4-Hydroxy-2-oxo-heptanedioate (RC00572)

Enzymes
* 4-hydroxy-2-oxoheptanedioate aldolase (EC 4.1.2.52)

Orthologs
* 4-hydroxy-2-oxoheptanedioate aldolase (hpaI, hpcH, K02510)
